Caption: A simplified diagram of feedstock assimilation into bioproduction pathways with specific attention to C1 (CO2, CO, CH4, methanol, and formate) as well as lignocellulosic biomass. Pathways are not exhaustive nor necessarily the most efficient, but representative to the selection of bioproducts reviewed. Many other routes have been successfully demonstrated. For example, adipic acid production is depicted from p-coumaric acid via the shikimate pathway and from lignin derivatives, though may be generated from glucaric acid, TCA intermediates, and the β-oxidation pathway. Lignin is represented by a single aromatic, p-coumaric acid, and cis,cis-muconic acid is usually chemically hydrogenated to adipic acid. Likewise, certain pathways have been simplified for clarity (e.g., lysine and CO assimilation). 3-HP acid, 3-hydroxypropionic acid; 6PG, 6-phosphogluconate; CoA, coenzyme A; CODH, carbon monoxide dehydrogenase; DHAP, dihydroxyacetone phosphate; DMAPP, dimethylallyl diphosphate; E4P, erythrose-4-phosphate; F6P, fructose 6-phosphate; FBP, fructose 1,6-bisphosphatase; G3P, glyceraldehyde-3-phosphate; G6P, glucose-6-phosphate; IPP, isopentenyl diphosphate; MEP, methylerythritol 4-phosphate; MVA, mevalonate; OAA, oxaloacetate; PCA, p-coumaric acid; PEP, phosphoenolpyruvate; PHB, poly-3-hydroxybutyrate; R5P, ribose 5-phosphate; rGly, reductive glycine pathway; Ru5P, ribulose 5-phosphate; S7P, sedoheptulose-7-phosphate; Serine, serine cycle; TCA, tricarboxylic acid cycle; VFA, volatile fatty acids; WCO, waste cooking oil Xu5P, xylulose 5-phosphate.
Paper: Translating advances in microbial bioproduction to sustainable biotechnology. David N. Carruthers, et al. Front Bioeng Biotechnol. 2022;10:968437. PMC9445250, F2
Pathway figure: Translating advances in microbial bioproduction to sustainable biotechnology
